Possible Homo sapiens genes, matched automatically to the figure's text: BRAF, MITF, TYRP1

Caption: Overview of impact of BRAFi on T cell response to melanomas. A) Summary of MAPK signaling pathway and downstream effects on MITF and melanocyte differentiation antigen (MDA) expression. Constitutive BRAF signaling caused by BRAFV600E results in inhibition of MITF and downstream MDA expression whereas BRAFi rescues MITF and subsequent MDA expression. B) Overview of the immunosuppressive microenvironment in BRAF-mutant melanoma and of the immune-based antitumor effect after initiation of a BRAFi including an increase in T cells, melanoma cell death, cytokines, perforin, granzyme B, MDA, PD-1, PD-L1 and a decrease in immunosuppressive cytokines.
Paper: RAF Inhibitor Therapy Promotes Melanocytic Antigen Expression and Enhanced Anti-Tumor Immunity in Melanoma. Alexandre Reuben, et al. J Pigment Disord. 2014 Nov;1(5):139. PMC5731654, F2
Pathway figure: Impact of BRAFi on T cell response to melanomas
